corticotropin releasing hormone (9-41)
Ovis aries, Comparative Toxicogenomics Database, MeSH C045089

Corticotropin releasing hormone (9-41) results in increased expression of mRNA:
- KISS1, KISS1R (PMID 30342430)

Corticotropin releasing hormone (9-41) results in increased expression of protein:
- GNRH1 (PMID 30342430)

Corticotropin releasing hormone (9-41) affects the expression of protein:
- GNRHR (PMID 30342430)

Effects on cell and tissue processes:
- corticotropin releasing hormone (9-41) results in increased negative regulation of cortisol secretion, in Blood (PMID 30342430)
- corticotropin releasing hormone (9-41) results in increased positive regulation of luteinizing hormone secretion, in Blood (PMID 30342430)
